EC 1.2.1.88: L-glutamate gamma-semialdehyde dehydrogenase (BRENDA) (part 1 of 3)
Reaction: L-glutamate 5-semialdehyde + NAD+ + H2O = L-glutamate + NADH + H+
Class: Oxidoreductases > Acting on the aldehyde or oxo group of donors > With NAD+ or NADP+ as acceptor
Synonyms: 1-pyrroline dehydrogenase, Aldh4a1, dehydrogenase, 1-pyrroline-5-carboxylate, DELTA1-pyrroline-5-carboxylate dehydrogenase, delta1-pyrroline-5-carboxylate synthetase, DR_0813, L-pyrroline-5-carboxylate-NAD+ oxidoreductase, LRRP Ba1-651, OsALDH12, OsALDH18-2, P5C dehydrogenase, P5C synthase, P5C-DH, P5CD, P5CDH, P5CDH1, P5CS, PDH, proline/P5C dehydrogenase, Put2, PutA, pyrroline-5-carboxylate dehydrogenase, pyrroline-5-carboxylate synthase, pyrroline-5-carboxylic acid dehydrogenase, Tc00.1047053510943.50
BRENDA pathways: Entner Doudoroff pathway; acetate fermentation; glutamate and glutamine metabolism; glycolysis; non-pathway related; proline metabolism; propanol degradation; tryptophan metabolism
KEGG pathways: Alanine, aspartate and glutamate metabolism; Arginine and proline metabolism; Biosynthesis of secondary metabolites; Butanoate metabolism; Chloroalkane and chloroalkene degradation; Glycolysis / Gluconeogenesis; Lysine degradation; Methane metabolism; Microbial metabolism in diverse environments; Nicotinate and nicotinamide metabolism; Pantothenate and CoA biosynthesis; Pyruvate metabolism; Tryptophan metabolism; Tyrosine metabolism; beta-Alanine metabolism
MetaCyc pathways: 4-aminobutanoate degradation I; 4-aminobutanoate degradation III; 4-aminobutanoate degradation IV; 4-nitrotoluene degradation I; Entner-Doudoroff pathway III (semi-phosphorylative); GABA shunt I; GABA shunt II; L-arginine degradation I (arginase pathway); L-arginine degradation VI (arginase 2 pathway); L-arginine degradation XIII (reductive Stickland reaction); L-lysine degradation XI; L-proline biosynthesis I (from L-glutamate); L-proline biosynthesis III (from L-ornithine); L-proline degradation I; L-tryptophan degradation V (side chain pathway); L-tryptophan degradation X (mammalian, via tryptamine); N-methylpyrrolidone degradation; beta-alanine biosynthesis I; beta-alanine biosynthesis IV; cytosolic NADPH production (yeast); ethanol degradation II; ethanol degradation III; ethanol degradation IV; ethene biosynthesis II (microbes); formaldehyde oxidation IV (thiol-independent); hypotaurine degradation; isopropylamine degradation; methanol oxidation to carbon dioxide; pyruvate fermentation to acetate VIII; trans-4-hydroxy-L-proline degradation I

Protein:
- Homo sapiens, Rattus norvegicus, Aspergillus nidulans, Lysinibacillus sphaericus, Hordeum vulgare subsp. vulgare, Cucurbita maxima, Pisum sativum, Ricinus communis, Zea mays, Salmonella enterica subsp. enterica serovar Typhimurium, Bos taurus, Saccharomyces cerevisiae, Agaricus bisporus, Streptomyces coelicolor, Streptomyces coelicolor A3(2), Arthrospira platensis, Daucus carota, Nicotiana plumbaginifolia, Solanum glaucophyllum, Solanum lycopersicum, Solanum melongena, Solanum tuberosum, Thermus thermophilus, Mammalia, Penicillium oxalicum, Penicillium oxalicum I1, Oryza sativa, Bacillus licheniformis [Small 1990, Hull 1989, Isobe 1987, Small 1987, Thompson 1985, Herzfeld 1977, Boggess 1975, Stewart 1974, Dendinger 1972, Lundgren 1972, Strecker 1971, Brunner 1969, Adams 1960, Strecker 1960, Brandriss 1983, Schaap 1997, Smith 1995, Forlani 2000, Forlani 1997b, Donald 2001, Inagaki 2006, Wu 2009, Gong 2014, Forlani 2015, Li 2018]
- glutamate auxotroph; Saccharomyces sp. [Lundgren 1973]
- liver regeneration protein induced during partial heparectomy. Insulin plays a key role in activation of enzyme. Activation occurs by conformational change in protein structure in the 1-pyrroline-5-carboxylate docking site due to sugars binding in the atrial natriuretic factor receptor region of the enzyme; Rattus norvegicus [Tizzano 2007]
- male sprague-dawley rats; Rattus norvegicus [Haslett 2004]
- putA gene product: enzyme with 2 activities: proline oxidase and 1-pyrroline-5-carboxylate dehydrogenase, which require different reaction conditions; Salmonella enterica subsp. enterica serovar Typhimurium [Menzel 1981a, Menzel 1981b]
- strain DSM 406; [Bacillus] caldotenax [Isobe 1987]
- strains ATCC 39492 and DSM 465; Geobacillus thermodenitrificans [Isobe 1987]
- strains IFO 12983, ATCC 8005 and ATCC 21365; Geobacillus stearothermophilus [Isobe 1987]
- two isoforms A and B; camel tick; Hyalomma dromedarii [Fahmy 1997]
- two isoforms I and II with different expression pattern during growth cycle; Nicotiana plumbaginifolia [Forlani 1997a]
- wild-type strain MB281-8B and MB1000 and mutant strain MB281-10C; Saccharomyces cerevisiae [Brandriss 1980]
- A0A2H4PMI3 (cultivar Cellux); Zea mays [Korasick 2019]
- ALDH12A1 (Q8VZC3); Arabidopsis thaliana [Miller 2009, Monteoliva 2014]
- ALDH4A1 (P30038); Homo sapiens [Pemberton 2014, Ion 2016]
- Aldh4a1 (Q8CHT0); Mus musculus [Pemberton 2013]
- DR_0813 (Q9RW56); Deinococcus radiodurans, Deinococcus radiodurans DSM 20539 [Luo 2013]
- LOC112282856 (A9S190); Physcomitrium patens [Korasick 2019]
- P5CS1 (Q0DHN6); Oryza sativa [Gao 2009]
- PUT2 (P07275); Saccharomyces cerevisiae [Pemberton 2014]
- putA (P09546) (bifunctional proline dehydrogenase and delta1-pyrroline-5-carboxylate dehydrogenase, reactions of EC 1.5.5.2 and 1.2.1.88, respectively); Escherichia coli [Moxley 2014]
- rocA (Q65NN2); Bacillus licheniformis, Bacillus licheniformis DSM 13 [Luo 2013]
- rocA1 (Q9K9B2); Halalkalibacterium halodurans, Halalkalibacterium halodurans DSM 18197 [Luo 2013]
- Tc00.1047053510943.50 (Q4DRT8); Trypanosoma cruzi, Trypanosoma cruzi CL Brener [Mantilla 2015]
- TT_C1213 (Q72IB9); Thermus thermophilus, Thermus thermophilus HB27 / ATCC BAA-163 / DSM 7039 [Luo 2013]

Reaction and mechanism:
- L-glutamate 5-semialdehyde + NAD+ + H2O = L-glutamate + NADH + H+ (enzyme is a gamma-glutamyl semialdehyde dehydrogenase); Agaricus bisporus [Schaap 1997]
- L-glutamate 5-semialdehyde + NAD+ + H2O = L-glutamate + NADH + H+ (induction by proline); Salmonella enterica subsp. enterica serovar Typhimurium, Solanum tuberosum [Dendinger 1972, Forlani 2000]
- L-glutamate 5-semialdehyde + NAD+ + H2O = L-glutamate + NADH + H+ (induction by proline, activation on gene transcription level); Streptomyces coelicolor [Smith 1995]
- L-glutamate 5-semialdehyde + NAD+ + H2O = L-glutamate + NADH + H+ (no induction by ammonia); Agaricus bisporus [Schaap 1997]
- L-glutamate 5-semialdehyde + NAD+ + H2O = L-glutamate + NADH + H+ (ordered reaction mechanism); Salmonella enterica subsp. enterica serovar Typhimurium [Menzel 1981a]

Natural substrates and products:
- ALDH superfamily represents a group of enzymes that catalyze the oxidation of endogenous and exogenous aldehydes to the corresponding carboxylic acids; Oryza sativa [Gao 2009]
- 1-pyrroline-5-carboxylate + NAD+ + H2O -> L-glutamate + NADH; Agaricus bisporus, Streptomyces coelicolor, Streptomyces coelicolor A3(2), Nicotiana plumbaginifolia, Solanum tuberosum, Rattus norvegicus [Schaap 1997, Smith 1995, Forlani 1997a, Forlani 2000, Forlani 1997b, Haslett 2004]
- glutaric semialdehyde + NAD+ + H2O => glutarate + NADH + H+; Physcomitrium patens, Zea mays [Korasick 2019]
- L-glutamate 5-semialdehyde + NAD+ + H2O => L-glutamate + NADH + H+; Physcomitrium patens, Zea mays [Korasick 2019]

Substrates and products:
- additional esterase activity with p-nitrophenyl acetate as substrate, 50% of activity with 1-pyrroline-5-carboxylate, isoform A, only slight activity with isoform B; Hyalomma dromedarii [Fahmy 1997]
- catalyzes last step in both arginine and proline catabolism; Solanum tuberosum [Forlani 2000]
- enzyme involved in L-proline catabolism; Aspergillus nidulans, Saccharomyces cerevisiae, Agaricus bisporus [Hull 1989, Brandriss 1980, Schaap 1997]
- enzyme with 2 activities: proline oxidase and 1-pyrroline-5-carboxylate dehydrogenase, which require different reaction conditions; Salmonella enterica subsp. enterica serovar Typhimurium [Menzel 1981a, Menzel 1981b]
- kinetic model for the overall PRODH-P5CDH reaction of bifunctional PutA enzyme. The intermediate is not released into the bulk medium, but the mechanism follows substrate channeling. The rate of NADH formation is 20fold slower than the steady-state turnover number for the overall reaction, The limiting rate constant observed for NADH formation in the first turnover increases by almost 40fold after multiple turnovers, achieving half of the steady-state value after 15 turnovers; Escherichia coli [Moxley 2014]
- no reverse reaction using L-glutamate as substrate within pH 5.5 to pH 10.0; Thermus thermophilus [Inagaki 2006]
- not: glyceraldehyde, valeraldehyde; Rattus norvegicus [Herzfeld 1977]
- not: pyrroline-2-carboxylate; Pisum sativum, Zea mays, Ricinus communis, Cucurbita maxima [Stewart 1974]
- slight activity with glutaric semialdehyde and adipic semialdehyde; Homo sapiens, Rattus norvegicus [Small 1990]
- the enzyme shows a narrow substrate preference for L-glutamate 5-semialdehyde (GSAL) and glutaric semialdehyde (GRSAL); Physcomitrium patens, Zea mays [Korasick 2019]
- 1-pyrroline-5-carboxylate + NAD(P)+ + H2O -> L-glutamate + NAD(P)H; Rattus norvegicus [Haslett 2004]
- 1-pyrroline-5-carboxylate + NAD+ + H2O -> L-glutamate + NADH; Hordeum vulgare subsp. vulgare, Pisum sativum, Zea mays, Ricinus communis, Cucurbita maxima, Bos taurus, Hyalomma dromedarii, Oryza sativa [Boggess 1975, Stewart 1974, Adams 1960, Fahmy 1997, Forlani 2015]
- 1-pyrroline-5-carboxylate + NAD+ + H2O -> L-glutamate + NADH + H+; Escherichia coli, Trypanosoma cruzi, Trypanosoma cruzi CL Brener [Moxley 2014, Mantilla 2015]
- 1-pyrroline-5-carboxylate + NAD+ + H2O <=> L-glutamate + NADH + H+; Lysinibacillus sphaericus, Rattus norvegicus, Saccharomyces sp., Nicotiana plumbaginifolia [Isobe 1987, Herzfeld 1977, Lundgren 1973, Forlani 1997a]
- 1-pyrroline-5-carboxylate + NAD+ + H2O => L-glutamate + NADH; Homo sapiens, Rattus norvegicus, Geobacillus stearothermophilus, [Bacillus] caldotenax, Geobacillus thermodenitrificans, Salmonella enterica subsp. enterica serovar Typhimurium, Bos taurus [Small 1990, Isobe 1987, Small 1987, Menzel 1981a, Menzel 1981b, Herzfeld 1977, Dendinger 1972, Strecker 1971, Strecker 1960]
- 1-pyrroline-5-carboxylate + NAD+ + H2O => L-glutamate + NADH (highly specific); Lysinibacillus sphaericus [Isobe 1987]
- 1-pyrroline-5-carboxylate + NAD+ + H2O => L-glutamate + NADH + H+; Thermus thermophilus [Inagaki 2006]
- 1-pyrroline-5-carboxylate + NADH + H+ -> L-proline + NAD+; Saccharomyces cerevisiae [Pemberton 2014]
- 1-pyrroline-5-carboxylate + NADP+ + H2O -> L-glutamate + NADPH; Oryza sativa [Forlani 2015]
- 1-pyrroline-5-carboxylate + NADP+ + H2O <=> L-glutamate + NADPH + H+; Lysinibacillus sphaericus, Bos taurus, Solanum tuberosum, Hyalomma dromedarii [Isobe 1987, Strecker 1971, Forlani 1997b, Fahmy 1997]
- 1-pyrroline-5-carboxylate + NADP+ + H2O => L-glutamate + NADPH + H+ (NAD+ is preferred over NADP+); Thermus thermophilus [Inagaki 2006]
- 2-aminoadipic semialdehyde + NAD+ + H2O -> 2-aminoadipate + NADH + H+ (about 6% activity compared to L-glutamate 5-semialdehyde); Physcomitrium patens, Zea mays [Korasick 2019]
- 3-aminopropanal + NAD+ + H2O -> 3-aminopropanoate + NADH + H+; Physcomitrium patens, Zea mays [Korasick 2019]
- 3-methoxybenzaldehyde + NAD+ + H2O -> 3-methoxybenzoate + NADH (as active as 1-pyrroline-5-carboxylate with isoform A, no activity with isoform B); Hyalomma dromedarii [Fahmy 1997]
- 4-aminobutanal + NAD+ + H2O -> 4-aminobutanoate + NADH + H+ (about 5% activity compared to L-glutamate 5-semialdehyde); Physcomitrium patens, Zea mays [Korasick 2019]
- 4-methoxybenzaldehyde + NAD+ + H2O -> 4-methoxybenzoate + NADH + H+ (as active as 1-pyrroline-5-carboxylate with isoform A, no activity with isoform B); Hyalomma dromedarii [Fahmy 1997]
- 4-nitrobenzaldehyde + NAD+ + H2O -> 4-nitrobenzoate + NADH + H+ (as active as 1-pyrroline-5-carboxylate with isoform A, only slight activity with isoform B); Hyalomma dromedarii [Fahmy 1997]
- acetaldehyde + NAD+ + H2O -> acetate + NADH + H+ (41% activity compared to 1-pyrroline-5-carboxylate with isoform A, only slight activity with isoform B); Hyalomma dromedarii [Fahmy 1997]
- benzaldehyde + NAD+ + H2O -> benzoate + NADH + H+ (2fold higher activity than with 1-pyrroline-5-carboxylate, isoform A, only slight activity with isoform B); Hyalomma dromedarii [Fahmy 1997]
- D-glucose + NAD+ + H2O -> D-gluconate + NADH (80% of the activity with 1-pyrroline-5-carboxylate with isoform A, no activity with isoform B); Hyalomma dromedarii [Fahmy 1997]
- D-glyceraldehyde 3-phosphate + NAD+ + H2O -> 3-phospho-D-glycerate + NADH + H+ (about 7.5% activity compared to L-glutamate 5-semialdehyde); Physcomitrium patens, Zea mays [Korasick 2019]
- DELTA1-pyrroline-3-hydroxy-5-carboxylate + NAD+ + H2O -> 4-hydroxyglutamate + NADH; Bos taurus [Adams 1960, Strecker 1960]
- formaldehyde + NAD+ + H2O -> formate + NADH (50% of activity with 1-pyrroline-5-carboxylate, isoform A, only slight activity with isoform B); Hyalomma dromedarii [Fahmy 1997]
- glyceralaldehyde-3-phosphate + NAD+ + H2O -> glycerate-3-phosphate + NADH (slight activity with isoforms A and B); Hyalomma dromedarii [Fahmy 1997]
- glyoxylic acid + NAD+ + H2O -> oxalic acid + NADH (41% activity of that with 1-pyrroline-5-carboxylate with isoform A, no activity with isoform B); Hyalomma dromedarii [Fahmy 1997]
- indole-3-acetaldehyde + NAD+ + H2O -> indole-3-acetate + NADH + H+ (66% activity of that with 1-pyrroline-5-carboxylate with isoform A, only slight activity with isoform B); Hyalomma dromedarii [Fahmy 1997]
- indole-3-phosphate + NAD+ + H2O -> ? (slight activity with isoforms A and B); Hyalomma dromedarii [Fahmy 1997]
- L-glutamate 5-semialdehyde + NAD+ + H2O -> L-glutamate + NADH + H+ (product: two-electron oxidation in which a hydride is transferred toNAD+, producing NADH and glutamate); Escherichia coli [Moxley 2014]
- L-glutamate 5-semialdehyde + NAD+ + H2O => L-glutamate + NADH + H+ (NAD+ is the preferred cofactor); Physcomitrium patens, Zea mays [Korasick 2019]
- L-glutamate 5-semialdehyde + NADP+ + H2O -> L-glutamate + NADPH + H+; Trypanosoma cruzi, Trypanosoma cruzi CL Brener [Mantilla 2015]
- L-glutamate 5-semialdehyde + NADP+ + H2O => L-glutamate + NADPH + H+; Physcomitrium patens, Zea mays [Korasick 2019]
- phenylacetaldehyde + NAD+ + H2O -> phenylacetate + NADH + H+ (about 5% activity compared to L-glutamate 5-semialdehyde); Physcomitrium patens, Zea mays [Korasick 2019]
- phenylpropionaldehyde + NAD+ + H2O -> phenylpropionate + NADH + H+ (about 5% activity compared to L-glutamate 5-semialdehyde); Physcomitrium patens, Zea mays [Korasick 2019]
- succinate semialdehyde + NAD+ + H2O -> succinate + NADH + H+; Mus musculus [Pemberton 2013]
- succinic semialdehyde + NAD+ + H2O -> succinate + NADH + H+ (about 2% activity compared to L-glutamate 5-semialdehyde); Physcomitrium patens, Zea mays [Korasick 2019]

Cofactors:
- the apparent catalytic efficiency for NAD+ is about 60fold higher than for NADP+; Zea mays [Korasick 2019]
- NAD+; Homo sapiens, Rattus norvegicus, Geobacillus stearothermophilus, Lysinibacillus sphaericus, [Bacillus] caldotenax, Geobacillus thermodenitrificans, Salmonella enterica subsp. enterica serovar Typhimurium, Saccharomyces cerevisiae, Agaricus bisporus, Streptomyces coelicolor, Oryza sativa, Escherichia coli, Trypanosoma cruzi, Physcomitrium patens [Small 1990, Isobe 1987, Small 1987, Thompson 1985, Menzel 1981a, Brandriss 1980, Schaap 1997, Smith 1995, Gao 2009, Moxley 2014, Mantilla 2015, Korasick 2019]
- NAD+ (NAD+ is preferred over NADP+); Oryza sativa [Forlani 2015]
- NAD+ (binding structure analysis, modeling); Zea mays [Korasick 2019]
- NAD+ (preferentially); Rattus norvegicus, Pisum sativum, Zea mays, Ricinus communis, Cucurbita maxima, Bos taurus, Solanum tuberosum [Herzfeld 1977, Stewart 1974, Strecker 1971, Strecker 1960, Forlani 1997b]
- NAD+ (preferred cofactor); Rattus norvegicus [Haslett 2004]
- NADH; Saccharomyces cerevisiae [Pemberton 2014]
- NADP+; Pisum sativum, Zea mays, Ricinus communis, Cucurbita maxima, Bos taurus, Rattus norvegicus, Oryza sativa [Stewart 1974, Strecker 1971, Strecker 1960, Haslett 2004, Gao 2009]
- NADP+ (60% of the activity with NAD+); Solanum tuberosum [Forlani 1997b]
- NADP+ (8.1times higher activity compared to NAD+); Lysinibacillus sphaericus [Isobe 1987]
- NADP+ (NAD+ is preferred over NADP+); Oryza sativa [Forlani 2015]

Metals and ions:
- the moss enzyme is not stabilized in presence of NaCl; Physcomitrium patens [Korasick 2019]
- NaCl (the maize enzyme is greatly stabilized in presence of NaCl); Zea mays [Korasick 2019]

Activators (+):
- no effect of proline on activity; Streptomyces coelicolor [Smith 1995]
- N-acetylglutamate; Mammalia [Wu 2009]

Inhibitors (-):
- no effect of proline on activity; Streptomyces coelicolor [Smith 1995]
- no inhibition: Ca2+, Mn2+, Mg2+, Ba2+, Pb2+, N-ethylmaleimide, o-phenanthroline; Bos taurus [Strecker 1960]
- no inhibition: amino acids; Cucurbita maxima, Pisum sativum, Ricinus communis, Zea mays [Stewart 1974]
- not inhibitory: malonate; Mus musculus [Pemberton 2013]
- 2-aminopentanoate; Rattus norvegicus [Small 1990]
- 4,5-Dehydro-L-pipecolic acid (baikiain, competitive); Salmonella enterica subsp. enterica serovar Typhimurium [Dendinger 1972]
- 4-aminobutyrate; Bos taurus [Strecker 1971]
- 4-aminobutyrate (both isoforms); Hyalomma dromedarii [Fahmy 1997]
- 5-Aminopentanoate; Bos taurus [Strecker 1971, Strecker 1960]
- 6-aminohexanoate; Bos taurus [Strecker 1971]
- ADP; Bos taurus [Strecker 1971, Strecker 1960]
- ADP (3 mM, 14% inhibition of isoform A and 16% inhibition of isoform B); Hyalomma dromedarii [Fahmy 1997]
- AMP; Rattus norvegicus, Bos taurus [Small 1990, Strecker 1971, Strecker 1960]
- AMP (3 mM, 33% inhibition of isoform A and 11% inhibition of isoform B); Hyalomma dromedarii [Fahmy 1997]
- arsenate; Bos taurus [Adams 1960]
- arsenite; Bos taurus [Strecker 1971, Adams 1960]
- arsenite (both isoforms); Hyalomma dromedarii [Fahmy 1997]
- ATP; Bos taurus [Strecker 1971, Strecker 1960]
- ATP (inhibits isoform B by 33%, but not isoform A); Hyalomma dromedarii [Fahmy 1997]
- Borate; Bos taurus [Adams 1960]
- Cd2+; Oryza sativa [Forlani 2015]
- chloride; Hordeum vulgare subsp. vulgare, Solanum tuberosum [Boggess 1975, Forlani 1997b]
- chloride (both isoforms); Nicotiana plumbaginifolia [Forlani 1997a]
- CN-; Bos taurus [Strecker 1960]
- Co2+ (both isoforms, concentration above 3 mM); Hyalomma dromedarii [Fahmy 1997]
- Cu2+; Bos taurus, Oryza sativa [Strecker 1960, Forlani 2015]
- D-Ala; Saccharomyces sp. [Lundgren 1973]
- DELTA1-pyrroline-2-carboxylate; Bos taurus [Adams 1960]
- EDTA; Bos taurus [Adams 1960]
- EDTA (slight inhibition); Salmonella enterica subsp. enterica serovar Typhimurium [Menzel 1981a]
- ethylene glycol; Salmonella enterica subsp. enterica serovar Typhimurium [Menzel 1981a]
- fluoride; Bos taurus [Adams 1960]
- Gly; Saccharomyces sp., Bos taurus, Hyalomma dromedarii [Lundgren 1973, Lundgren 1972, Fahmy 1997]
- Gly (no inhibition); Cucurbita maxima, Pisum sativum, Ricinus communis, Zea mays [Stewart 1974]
- glyoxylate; Mus musculus [Pemberton 2013]
- Hg2+ (both isoforms); Hyalomma dromedarii [Fahmy 1997]
- imidazole; Bos taurus [Adams 1960]
- iodoacetamide (both isoforms); Hyalomma dromedarii [Fahmy 1997]
- L-5-oxoproline; Rattus norvegicus [Herzfeld 1977]
- L-Ala; Saccharomyces sp., Bos taurus, Hyalomma dromedarii [Lundgren 1973, Lundgren 1972, Fahmy 1997]
- L-Ala (no inhibition); Cucurbita maxima, Pisum sativum, Ricinus communis, Zea mays [Stewart 1974]
- L-arginine (uncompetitive); Oryza sativa [Forlani 2015]
- L-Asp; Saccharomyces sp. [Lundgren 1973]
- L-Asp (no inhibition); Cucurbita maxima, Pisum sativum, Ricinus communis, Zea mays [Stewart 1974]
- L-Glu; Saccharomyces sp., Hyalomma dromedarii [Lundgren 1973, Fahmy 1997]
- L-Glu (no inhibition); Cucurbita maxima, Pisum sativum, Ricinus communis, Zea mays [Stewart 1974]
- L-Glu (very weak inhibitor); Streptomyces coelicolor [Smith 1995]
- L-glutamate; Mus musculus [Pemberton 2013]
- L-glutarate; Mus musculus [Pemberton 2013]
- L-His; Saccharomyces sp. [Lundgren 1973]
- L-His (no inhibition); Cucurbita maxima, Pisum sativum, Ricinus communis, Zea mays [Stewart 1974]
- L-hydroxyproline; Rattus norvegicus, Bos taurus [Small 1990, Herzfeld 1977, Strecker 1971, Adams 1960]
- L-hydroxyproline (both isoforms, potent inhibition); Hyalomma dromedarii [Fahmy 1997]
- L-Ile; Saccharomyces sp. [Lundgren 1973]
- L-Ile (no inhibition); Cucurbita maxima, Pisum sativum, Ricinus communis, Zea mays [Stewart 1974]
- L-Leu; Saccharomyces sp., Bos taurus, Hyalomma dromedarii [Lundgren 1973, Lundgren 1972, Fahmy 1997]
- L-Leu (no inhibition); Cucurbita maxima, Pisum sativum, Ricinus communis, Zea mays [Stewart 1974]
- L-Ser; Saccharomyces sp., Bos taurus, Hyalomma dromedarii [Lundgren 1973, Lundgren 1972, Fahmy 1997]
- L-Ser (no inhibition); Cucurbita maxima, Pisum sativum, Ricinus communis, Zea mays [Stewart 1974]
- L-Trp; Saccharomyces sp. [Lundgren 1973]
- L-Trp (no inhibition); Cucurbita maxima, Pisum sativum, Ricinus communis, Zea mays [Stewart 1974]
- L-Val; Saccharomyces sp., Bos taurus, Hyalomma dromedarii [Lundgren 1973, Lundgren 1972, Fahmy 1997]
- L-Val (no inhibition); Cucurbita maxima, Pisum sativum, Ricinus communis, Zea mays [Stewart 1974]
- Mn2+; Oryza sativa [Forlani 2015]
- N-ethylmaleimide; Rattus norvegicus [Herzfeld 1977]
- N-ethylmaleimide (no inhibition); Bos taurus [Strecker 1960]
- NADH (product inhibition); Streptomyces coelicolor [Smith 1995]
- NH2OH; Bos taurus [Strecker 1960]
- Ni2+ (both isoforms); Hyalomma dromedarii [Fahmy 1997]
- ornithine (inhibits only the short enzyme form); Mammalia [Wu 2009]
- p-hydroxymercuribenzoate; Rattus norvegicus, Bos taurus [Small 1990, Herzfeld 1977, Strecker 1971, Strecker 1960]
- p-hydroxymercuribenzoate (both isoforms, potent inhibition); Hyalomma dromedarii [Fahmy 1997]
- piperidin-2-one; Bos taurus [Strecker 1971]
- proline (both isoforms); Hyalomma dromedarii [Fahmy 1997]
- succinate; Mus musculus [Pemberton 2013]
- sulfate; Hordeum vulgare subsp. vulgare [Boggess 1975]
- sulfate (no inhibition); Solanum tuberosum [Forlani 1997b]
- Tween 20; Salmonella enterica subsp. enterica serovar Typhimurium [Menzel 1981a]
- Zn2+; Oryza sativa [Forlani 2015]
- Zn2+ (both isoforms); Hyalomma dromedarii [Fahmy 1997]

Ki:
- 0.27 mM for glyoxylate (pH 7.0, 20°C); Mus musculus [Pemberton 2013]
- 0.6 mM for NADH (product inhibition, with NAD+); Streptomyces coelicolor [Smith 1995]
- 0.77 mM for NADH (product inhibition, with 1-pyrroline-5-carboxylate); Streptomyces coelicolor [Smith 1995]
- 12 mM for L-glutamate (pH 7.0, 20°C); Mus musculus [Pemberton 2013]
- 2.5 mM for proline (isoform B); Hyalomma dromedarii [Fahmy 1997]
- 3 mM for gamma-aminobutyrate (isoform B); Hyalomma dromedarii [Fahmy 1997]
- 3 mM for proline (isoform A); Hyalomma dromedarii [Fahmy 1997]
- 3.4 mM for glutamate (isoform B); Hyalomma dromedarii [Fahmy 1997]
- 3.75 mM for gamma-aminobutyrate (isoform A); Hyalomma dromedarii [Fahmy 1997]
- 3.75 mM for hydroxyproline (isoform B); Hyalomma dromedarii [Fahmy 1997]
- 30 mM for L-glutarate (pH 7.0, 20°C); Mus musculus [Pemberton 2013]
- 4.75 mM for hydroxyproline (isoform A); Hyalomma dromedarii [Fahmy 1997]
- 58 mM for succinate (pH 7.0, 20°C); Mus musculus [Pemberton 2013]
- 7 mM for glutamate (isoform A); Hyalomma dromedarii [Fahmy 1997]

IC50:
- 0.000022 mM for Cd2+ (pH 7.5, 35°C); Oryza sativa [Forlani 2015]
- 0.0015 mM for Zn2+ (pH 7.5, 35°C); Oryza sativa [Forlani 2015]
- 0.0024 mM for Mn2+ (pH 7.5, 35°C); Oryza sativa [Forlani 2015]
- 0.004 mM for Cu2+ (pH 7.5, 35°C); Oryza sativa [Forlani 2015]

References:
[Small 1990] Small, W.C.; Jones, M.E. Pyrroline 5-carboxylate dehydrogenase of the mitochondrial matrix of rat liver. Purification, physical and kinetic characteristics (1990), J. Biol. Chem., 265, 18668-18672.
[Hull 1989] Hull, E.P.; Green, P.M.; Arst, H.N.; Scazzocchio, C. Cloning and physical characterization of the L-proline catabolism gene cluster of Aspergillus nidulans (1989), Mol. Microbiol., 3, 553-559.
[Isobe 1987] Isobe, K.; Matsuzawa, T.; Soda, K. Crystallization and characterization of 1-pyrroline-5-carboxylate dehydrogenase from Bacillus sphaericus (1987), Agric. Biol. Chem., 51, 1947-1953.
[Small 1987] Small, C.; Jones, M.E. A specific radiochemical assay for pyrroline-5-carboxylate dehydrogenase (1987), Anal. Biochem., 161, 380-386.
[Thompson 1985] Thompson, S.G.; Wong, P.T.H.; Leong, S.F.; McGeer, E.G. Regional distribution in rat brain of 1-pyrroline-5-carboxylate dehydrogenase and its localization to specific glial cells (1985), J. Neurochem., 45, 1791-1796.
[Menzel 1981a] Menzel, R.; Roth, J. Enzymatic properties of the purified putA protein from Salmonella typhimurium (1981), J. Biol. Chem., 256, 9762-9766.
[Menzel 1981b] Menzel, R.; Roth, J. Purification of the putA gene product. A bifunctional membrane-bound protein from Salmonella typhimurium responsible for the two-step oxidation of proline to glutamate (1981), J. Biol. Chem., 256, 9755-9761.
[Brandriss 1980] Brandriss, M.C.; Magasanik, B. Proline: an essential intermediate in arginine degradation in Saccharomyces cerevisiae (1980), J. Bacteriol., 143, 1403-1410.
[Herzfeld 1977] Herzfeld, A.; Mezl, V.A.; Knox, W.E. Enzymes metabolizing delta1-pyrroline-5-carboxylate in rat tissues (1977), Biochem. J., 166, 95-103.
[Boggess 1975] Boggess, S.F.; Paleg, L.G.; Aspinall, D. DELTA1-pyrroline-5-carboxylic acid dehydrogenase in barley, a proline-accumulating species (1975), Plant Physiol., 56, 259-262.
[Stewart 1974] Stewart, C.R.; Lai, E.Y. DELTA1-pyrroline-5-carboxylic acid dehydrogenase in mitochondrial preparations from plant seedlings (1974), Plant Sci. Lett., 3, 173-181.
[Lundgren 1973] Lundgren, D.W.; Ogur, M. Inhibition of yeast 1 -pyrroline-5-carboxylate dehydrogenase by common amino acids and the regulation of proline catabolism (1973), Biochim. Biophys. Acta, 297, 246-257.
[Dendinger 1972] Dendinger, S.; Brill, W.J. Effect of the proline analogue baikiain on proline metabolism in Salmonella typhimurium (1972), J. Bacteriol., 112, 1134-1141.
[Lundgren 1972] Lundgren, D.; Ogur, M. Amino acid inhibition of a 1 -pyrroline-5-carboxylate dehydrogenase preparation from beef kidney mitochondria (1972), Biochem. Biophys. Res. Commun., 49, 147-149.
[Strecker 1971] Strecker, H.J. DELTA1-pyrroline-5-carboxylate dehydrogenase (ox liver) (oxidation of DELTA1-pyrroline-5-carboxylate to glutamate) (1971), Methods Enzymol., 17B, 262-265.
[Brunner 1969] Brunner, G.; Neupert, W. Localisation of proline oxidase and DELTA1-pyrroline-5-carboxylic acid dehydrogenase in rat liver (1969), FEBS Lett., 3, 283-286.
[Adams 1960] Adams, E.; Goldstone, A. Hydroxyproline metabolism. IV. Enzymatic synthesis of gamma-hydroxyglutamate from DELTA1-pyrroline-3-hydroxy-5-carboxylate (1960), J. Biol. Chem., 235, 3504-3512.
[Strecker 1960] Strecker, H.J. The interconversion of glutamic acid and proline (1960), J. Biol. Chem., 235, 3218-3223.
[Brandriss 1983] Brandriss, M.C. Proline utilization in Saccharomyces cerevisiae: analysis of the cloned PUT2 gene (1983), Mol. Cell. Biol., 3, 1846-1856.
[Schaap 1997] Schaap, P.J.; Muller, Y.; Sonnenberg, A.S.; van Griensven, L.J.; Visser, J. The Agaricus bisporus pruA gene encodes a cytosolic delta 1-pyrroline-5-carboxylate dehydrogenase which is expressed in fruit bodies but not in gill tissue (1997), Appl. Environ. Microbiol., 63, 57-62.
[Smith 1995] Smith, D.D.S.; Wood, N.J.; Hodgson, D.A. Interaction between primary and secondary metabolism in Streptomyces coelicolor A3(2): role of pyrroline-5-carboxylate dehydrogenase (1995), Microbiology, 141, 1739-1744.
[Forlani 1997a] Forlani, G.; Scainelli, D.; Nielsen, E. Two DELTA1-pyrroline-5-carboxylate dehydrogenase isoforms are expressed in cultured Nicotiana plumbaginifolia cells and are differentially modulated during the culture growth cycle (1997), Planta, 202, 242-248.
[Forlani 2000] Forlani, G.; Mangiagalli, A.; Pinter, C.; Nielsen, E. Expression of DELTA1-pyrroline-5-carboxylate dehydrogenase and proline/arginine homeostasis in Solanum tuberosum (2000), Physiol. Plant., 110, 22-27.
[Forlani 1997b] Forlani, G.; Scainelli, D.; Nielsen, E. DELTA1-Pyrroline-5-carboxylate dehydrogenase from cultured cells of potato. Purification and properties (1997), Plant Physiol., 113, 1413-1418.
[Fahmy 1997] Fahmy, A.S.; Mohamed, S.A.; Girgis, R.B.; Abdel-Ghaffar, F.A. Enzymes of DELTA1-pyrroline-5-carboxylate metabolism in the camel tick Hyalomma dromedarii during embryogenesis. Purification and characterization of DELTA1-pyrroline-5-carboxylate dehydrogenases (1997), Comp. Biochem. Physiol. B, 118, 229-237.
[Donald 2001] Donald, S.P.; Sun, X.Y.; Hu, C.A.A.; Yu, J.; Mei, J.M.; Valle, D.; Phang, J.M. Proline oxidase, encoded by p53-induced gene-6, catalyzes the generation of proline-dependent reactive oxygen species (2001), Cancer Res., 61, 1810-1815.
[Haslett 2004] Haslett, M.R.; Pink, D.; Walters, B.; Brosnan, M.E. Assay and subcellular localization of pyrroline-5-carboxylate dehydrogenase in rat liver (2004), Biochim. Biophys. Acta, 1675, 81-86.
[Inagaki 2006] Inagaki, E.; Ohshima, N.; Takahashi, H.; Kuroishi, C.; Yokoyama, S.; Tahirov, T.H. Crystal structure of Thermus thermophilus DELTA1-pyrroline-5-carboxylate dehydrogenase (2006), J. Mol. Biol., 362, 490-501.
[Tizzano 2007] Tizzano, M.; Sbarbati, A. Is rat LRRP Ba1-651 a Delta-1-pyrroline-5-carboxylate dehydrogenase activated by changes in the concentration of sweet molecules? (2007), Med. Hypotheses, 68, 864-867.
[Gao 2009] Gao, C.; Han, B. Evolutionary and expression study of the aldehyde dehydrogenase (ALDH) gene superfamily in rice (Oryza sativa) (2009), Gene, 431, 86-94.
[Miller 2009] Miller, G.; Honig, A.; Stein, H.; Suzuki, N.; Mittler, R.; Zilberstein, A. Unraveling delta1-pyrroline-5-carboxylate-proline cycle in plants by uncoupled expression of proline oxidation enzymes (2009), J. Biol. Chem., 284, 26482-26492.
[Wu 2009] Wu, G.; Bazer, F.W.; Davis, T.A.; Kim, S.W.; Li, P.; Marc Rhoads, J.; Carey Satterfield, M.; Smith, S.B.; Spencer, T.E.; Yin, Y. Arginine metabolism and nutrition in growth, health and disease (2009), Amino Acids, 37, 153-168.
[Pemberton 2013] Pemberton, T.A.; Tanner, J.J. Structural basis of substrate selectivity of delta(1)-pyrroline-5-carboxylate dehydrogenase (ALDH4A1): semialdehyde chain length (2013), Arch. Biochem. Biophys., 538, 34-40.
[Pemberton 2014] Pemberton, T.A.; Srivastava, D.; Sanyal, N.; Henzl, M.T.; Becker, D.F.; Tanner, J.J. Structural studies of yeast delta(1)-pyrroline-5-carboxylate dehydrogenase (ALDH4A1): active site flexibility and oligomeric state (2014), Biochemistry, 53, 1350-1359.
[Monteoliva 2014] Monteoliva, M.I.; Rizzi, Y.S.; Cecchini, N.M.; Hajirezaei, M.R.; Alvarez, M.E. Context of action of proline dehydrogenase (ProDH) in the hypersensitive response of Arabidopsis (2014), BMC Plant Biol., 14, 21.
[Ion 2016] Ion, B.; Aboelnga, M.; Gauld, J. Insights from molecular dynamics on substrate binding and effects of active site mutations in delta1-pyrroline-5-carboxylate dehydrogenase (2016), Can. J. Chem., 94, 1151-1162.
[Gong 2014] Gong, M.; Tang, C.; Zhu, C. Cloning and expression of delta-1-pyrroline-5-carboxylate dehydrogenase in Escherichia coli DH5alpha improves phosphate solubilization (2014), Can. J. Microbiol., 60, 761-765.
[Forlani 2015] Forlani, G.; Bertazzini, M.; Zarattini, M.; Funck, D. Functional characterization and expression analysis of rice delta(1)-pyrroline-5-carboxylate dehydrogenase provide new insight into the regulation of proline and arginine catabolism (2015), Front. Plant Sci., 6, 591.
[Moxley 2014] Moxley, M.A.; Sanyal, N.; Krishnan, N.; Tanner, J.J.; Becker, D.F. Evidence for hysteretic substrate channeling in the proline dehydrogenase and delta1-pyrroline-5-carboxylate dehydrogenase coupled reaction of proline utilization A (PutA) (2014), J. Biol. Chem., 289, 3639-3651.
[Mantilla 2015] Mantilla, B.S.; Paes, L.S.; Pral, E.M.; Martil, D.E.; Thiemann, O.H.; Fernandez-Silva, P.; Bastos, E.L.; Silber, A.M. Role of delta1-pyrroline-5-carboxylate dehydrogenase supports mitochondrial metabolism and host-cell invasion of Trypanosoma cruzi (2015), J. Biol. Chem., 290, 7767-7790.
[Luo 2013] Luo, M.; Singh, R.K.; Tanner, J.J. Structural determinants of oligomerization of delta(1)-pyrroline-5-carboxylate dehydrogenase: identification of a hexamerization hot spot (2013), J. Mol. Biol., 425, 3106-3120.
[Li 2018] Li, B.; Cai, D.; Hu, S.; Zhu, A.; He, Z.; Chen, S. Enhanced synthesis of poly gamma glutamic acid by increasing the intracellular reactive oxygen species in the Bacillus licheniformis delta1-pyrroline-5-carboxylate dehydrogenase gene ycgN-deficient strain (2018), Appl. Microbiol. Biotechnol., 102, 10127-10137 .
[Korasick 2019] Korasick, D.A.; Koncitikova, R.; Kopecna, M.; Hajkova, E.; Vigouroux, A.; Morera, S.; Becker, D.F.; Sebela, M.; Tanner, J.J.; Kopecny, D. Structural and biochemical characterization of aldehyde dehydrogenase 12, the last enzyme of proline catabolism in plants (2019), J. Mol. Biol., 431, 576-592 .